Regulon: PBPRB0322 regulon
Species: Vibrio shilonii AK1
Database: RegPrecise 3
Biological process: Metabolite transport
Regulator family: GntR/MocR
Regulator locus tag: VSAK1_02859
Regulog: PBPRB0322 - Vibrionales
Regulator type: Transcription factor
Size: 2 genes in 2 operons
Method: comparative genomics reconstruction; positions are relative to the first gene's start codon

Regulated operons:
Operon PBPRB0322
  Sites: TATTTATCC-(9)-GAAACAATT at -48 (score 6.1); AATTGTACC-(10)-GAGACAATG at -25 (score 7.8)
  PBPRB0322 (VSAK1_02859): Transcriptional regulator, GntR family domain / Aspartate aminotransferase (EC 2.6.1.1)
Operon PF01810
  Sites: CATTGTCTC-(10)-GGTACAATT at -169 (score 7.8); AATTGTTTC-(9)-GGATAAATA at -145 (score 6.1)
  PF01810 (VSAK1_02854): Transporter, LysE family
